2-methoxybenzoate + NADPH + ATP + H(+) = 2-methoxybenzaldehyde + AMP + diphosphate + NADP(+)
Rhea reaction RHEA:68888

Left side:
- 2-methoxybenzoate [O-methylsalicylate]: CHEBI:59128; formula C8H7O3, charge -1; SMILES COc1ccccc1C(=O)[O-]
- NADPH [NADPH(4−)]: CHEBI:57783; formula C21H26N7O17P3, charge -4; SMILES NC(=O)C1=CN([C@@H]2O[C@H](COP(=O)([O-])OP(=O)([O-])OC[C@H]3O[C@@H](n4cnc5c(N)ncnc54)[C@H](OP(=O)([O-])[O-])[C@@H]3O)[C@@H](O)[C@H]2O)C=CC1
- ATP [ATP(4−)]: CHEBI:30616; formula C10H12N5O13P3, charge -4; SMILES Nc1ncnc2c1ncn2[C@@H]1O[C@H](COP(=O)([O-])OP(=O)([O-])OP(=O)([O-])[O-])[C@@H](O)[C@H]1O
- H(+) [hydron]: CHEBI:15378; formula H, charge 1; SMILES [H+]
Right side:
- 2-methoxybenzaldehyde: CHEBI:172139; formula C8H8O2, charge 0; SMILES COc1ccccc1C=O
- AMP [adenosine 5'-monophosphate(2−)]: CHEBI:456215; formula C10H12N5O7P, charge -2; SMILES Nc1ncnc2c1ncn2[C@@H]1O[C@H](COP(=O)([O-])[O-])[C@@H](O)[C@H]1O
- diphosphate [diphosphate(3−)]: CHEBI:33019; formula HO7P2, charge -3; SMILES O=P([O-])([O-])OP(=O)([O-])O
- NADP(+) [NADP(3−)]: CHEBI:58349; formula C21H25N7O17P3, charge -3; SMILES NC(=O)c1ccc[n+]([C@@H]2O[C@H](COP(=O)([O-])OP(=O)([O-])OC[C@H]3O[C@@H](n4cnc5c(N)ncnc54)[C@H](OP(=O)([O-])[O-])[C@@H]3O)[C@@H](O)[C@H]2O)c1
Reaction SMILES (left to right): COC1=C(C(=O)[O-])C=CC=C1.NC1=NC=NC2=C1N=CN2[C@@H]1O[C@H](COP(=O)([O-])OP(=O)([O-])OP(=O)([O-])[O-])[C@@H](O)[C@H]1O.NC(=O)C1=CN([C@@H]2O[C@H](COP(=O)([O-])OP(=O)([O-])OC[C@H]3O[C@@H](N4C=NC5=C4N=CN=C5N)[C@H](OP(=O)([O-])[O-])[C@@H]3O)[C@@H](O)[C@H]2O)C=CC1.[H+]>>COC1=CC=CC=C1C=O.NC1=NC=NC2=C1N=CN2[C@@H]1O[C@H](COP(=O)([O-])[O-])[C@@H](O)[C@H]1O.O=P([O-])([O-])OP(=O)([O-])O.NC(=O)C1=CC=C[N+]([C@@H]2O[C@H](COP(=O)([O-])OP(=O)([O-])OC[C@H]3O[C@@H](N4C=NC5=C4N=CN=C5N)[C@H](OP(=O)([O-])[O-])[C@@H]3O)[C@@H](O)[C@H]2O)=C1
Status: approved, chemically balanced.
Gene Ontology function: GO:0047683 aryl-aldehyde dehydrogenase (NADP+) activity
Specific form of: an aromatic aldehyde + AMP + diphosphate + NADP(+) = an aromatic carboxylate + NADPH + ATP + H(+) (RHEA:19229)

Enzymes curated in Swiss-Prot (1 proteins, 1 organisms):
- Neurospora crassa (strain ATCC 24698 / 74-OR23-1A / CBS 708.71 / DSM 1257 / FGSC 987): NCU05000, Carboxylic acid reductase (Q7RW48; physiological direction left-to-right; experimental; PMID:27917101)

Literature: PMID:27917101
